pexacerfont
Rattus norvegicus, Comparative Toxicogenomics Database, MeSH C542342

Pexacerfont results in increased expression of protein:
- Tshb (PMID 33340518)

Interactions in context:
- Thyroxine inhibits the reaction [pexacerfont results in increased expression of TSHB protein] (PMID 33340518)

Effects on cell and tissue processes:
- pexacerfont results in decreased adult feeding behavior (PMID 33340518)
- Thyroxine inhibits the reaction [pexacerfont results in decreased adult feeding behavior] (PMID 33340518)
- pexacerfont affects locomotion involved in locomotory behavior (PMID 33340518)
- pexacerfont affects skeletal system development, in Fetus, Spine (PMID 33340518)
- pexacerfont affects skeletal system development, in Fetus, Skeleton (PMID 33340518)
- Thyroxine inhibits the reaction [pexacerfont affects skeletal system development], in Fetus, Spine (PMID 33340518)
- Thyroxine inhibits the reaction [pexacerfont affects skeletal system development], in Fetus, Skeleton (PMID 33340518)
- pexacerfont affects thyroid hormone metabolic process, in Serum (PMID 33340518)
- [pexacerfont affects thyroid hormone metabolic process] which results in decreased abundance of Thyroxine, in Serum (PMID 33340518)
- [pexacerfont affects thyroid hormone metabolic process] which results in decreased abundance of Triiodothyronine, in Serum (PMID 33340518)
- Thyroxine inhibits the reaction [[pexacerfont affects thyroid hormone metabolic process] which results in decreased abundance of Thyroxine], in Serum (PMID 33340518)
- pexacerfont affects vasculature development, in Fetus, Arteries, Branchial Region (PMID 33340518)
- Thyroxine inhibits the reaction [pexacerfont affects vasculature development], in Fetus, Arteries, Branchial Region (PMID 33340518)
